SLC26A11 (Homo sapiens): relations recorded in Comparative Toxicogenomics Database

SLC26A11 is affected by 17beta-estradiol [PMID 19167446]; 2-methylcholine [PMID 21179406]; 4-\{[(5,5,8,8-tetramethyl-5,6,7,8-tetrahydronaphthalen-2-yl)carbonyl]amino\}benzoic acid [PMID 16982809]; Arsenic [PMID 25304211]; Enterolactone [PMID 19167446]; FR900359 [PMID 37730182]; FREE Fe [PMID 20368581]; Iron [PMID 20368581]; Resveratrol [PMID 19167446]; Rosiglitazone [PMID 16982809]; Silver [PMID 26014281]; Vitamin D metabolite [PMID 20368581]; acrolein [PMID 32699268]; alpha-pinene [PMID 32699268]; aristolochic acid A [PMID 33212167]; benzo[a]pyrene [PMID 20106945, 21632981, 27901495, 34015484]; bisphenol A [PMID 25181051, 29275510, 33221593]; bortezomib [PMID 20977926]; cisplatin [PMID 27392435]; copper(II) sulfate [PMID 19549813, 19789285]; coumestrol [PMID 19167446]; cyclosporin A [PMID 20106945, 25562108]; doxorubicin [PMID 29803840]; lead(0) [PMID 28903495]; ozone [PMID 32699268].
SLC26A11 is affected by perfluorooctanoic acid [PMID 36326898]; valproic acid [PMID 15901671, 23179753, 25979313, 27188386]; volatile organic compound [PMID 32699268]; zidovudine [PMID 24292225].